A biochemical reaction

[Equation]
ATP + L-Isoleucine + Acetoacetyl-CoA <=> AMP + Diphosphate + Tenuazonic acid + CoA

[Compounds]
  ATP (C00002, C10H16N5O13P3)
  CoA (C00010, C21H36N7O16P3S)
  Diphosphate (C00013, H4P2O7)
  AMP (C00020, C10H14N5O7P)
  Acetoacetyl-CoA (C00332, C25H40N7O18P3S)
  L-Isoleucine (C00407, C6H13NO2)
  Tenuazonic acid (C08511, C10H15NO3)

This reaction is L-isoleucine:acetoacetyl-CoA ligase (tenuazonic acid-forming).
KEGG reaction R11723

[Enzymes]
  tenuazonic acid synthetase (EC 6.3.2.50)

[Orthologs]
  tenuazonic acid synthetase (TAS1, K22581)

[Cross-references]
  RHEA: 52803
